Dexamethasone (part 13 of 23)
Mus musculus, Comparative Toxicogenomics Database, MeSH D003907

- Tetrachlorodibenzodioxin inhibits the reaction [[Dexamethasone co-treated with Rosiglitazone co-treated with 1-Methyl-3-isobutylxanthine co-treated with INS1 protein] results in increased expression of TEAD4 mRNA] (PMID 16054899)
- Tetrachlorodibenzodioxin inhibits the reaction [[Dexamethasone co-treated with Rosiglitazone co-treated with 1-Methyl-3-isobutylxanthine co-treated with INS1 protein] results in increased expression of TOB1 mRNA] (PMID 16054899)
- Tetrachlorodibenzodioxin inhibits the reaction [[Dexamethasone co-treated with Rosiglitazone co-treated with 1-Methyl-3-isobutylxanthine co-treated with INS1 protein] results in increased expression of XDH mRNA] (PMID 16054899)
- Tetrachlorodibenzodioxin promotes the reaction [[Dexamethasone co-treated with Rosiglitazone co-treated with 1-Methyl-3-isobutylxanthine co-treated with INS1 protein] results in decreased expression of PCDH7 mRNA] (PMID 16054899)
- TGFB1 inhibits the reaction [[Dexamethasone co-treated with INS1 protein] results in increased expression of PPARG mRNA] (PMID 9543393)
- TGFB1 inhibits the reaction [[Dexamethasone co-treated with INS1 protein] results in increased expression of RORA mRNA] (PMID 9543393)
- TGFB1 inhibits the reaction [[Dexamethasone co-treated with INS1 protein] results in increased expression of RORC mRNA] (PMID 9543393)
- TNF inhibits the reaction [[Dexamethasone co-treated with INS1 protein] results in increased expression of PPARG mRNA] (PMID 9543393)
- TNF inhibits the reaction [[Dexamethasone co-treated with INS1 protein] results in increased expression of RORA mRNA] (PMID 9543393)
- TNF inhibits the reaction [[Dexamethasone co-treated with INS1 protein] results in increased expression of RORC mRNA] (PMID 9543393)
- TNF protein inhibits the reaction [[Zinc co-treated with Nickel co-treated with Cobalt co-treated with 1-Methyl-3-isobutylxanthine co-treated with Dexamethasone co-treated with INS1 protein] results in increased expression of MMP3 mRNA] (PMID 23503329)
- TNF protein inhibits the reaction [[Zinc co-treated with Nickel co-treated with Cobalt co-treated with 1-Methyl-3-isobutylxanthine co-treated with Dexamethasone co-treated with INS1 protein] results in increased expression of PF4 mRNA] (PMID 23503329)
- TNF protein promotes the reaction [[Zinc co-treated with Nickel co-treated with Cobalt co-treated with 1-Methyl-3-isobutylxanthine co-treated with Dexamethasone co-treated with INS1 protein] results in decreased expression of MMP13 mRNA] (PMID 23503329)
- TNF protein promotes the reaction [[Zinc co-treated with Nickel co-treated with Cobalt co-treated with 1-Methyl-3-isobutylxanthine co-treated with Dexamethasone co-treated with INS1 protein] results in decreased expression of MMP1A mRNA] (PMID 23503329)
- TNF protein promotes the reaction [[Zinc co-treated with Nickel co-treated with Cobalt co-treated with 1-Methyl-3-isobutylxanthine co-treated with Dexamethasone co-treated with INS1 protein] results in decreased expression of MMP9 mRNA] (PMID 23503329)
- TNF protein promotes the reaction [[Zinc co-treated with Nickel co-treated with Cobalt co-treated with 1-Methyl-3-isobutylxanthine co-treated with Dexamethasone co-treated with INS1 protein] results in decreased expression of VCAM1 mRNA] (PMID 23503329)
- [triflumizol co-treated with 1-Methyl-3-isobutylxanthine co-treated with Dexamethasone co-treated with INS1 protein] results in increased expression of LEP mRNA (PMID 23086663)
- [triflumizol co-treated with 1-Methyl-3-isobutylxanthine co-treated with Dexamethasone co-treated with INS1 protein] results in increased expression of LPL mRNA (PMID 23086663)
- [Triiodothyronine co-treated with Rosiglitazone co-treated with INS1 protein co-treated with Dexamethasone co-treated with 1-Methyl-3-isobutylxanthine] results in increased expression of UCP1 mRNA (PMID 26972250)
- [triphenyl phosphate co-treated with Dexamethasone co-treated with 1-Methyl-3-isobutylxanthine co-treated with INS1 protein] results in increased expression of PLIN1 mRNA (PMID 34323617)
- [triphenyl phosphate co-treated with Dexamethasone co-treated with 1-Methyl-3-isobutylxanthine co-treated with INS1 protein] results in increased expression of PPARA mRNA (PMID 34323617)
- [triphenyl phosphate co-treated with Dexamethasone co-treated with 1-Methyl-3-isobutylxanthine co-treated with INS1 protein] results in increased expression of PPARG mRNA (PMID 34323617)
- [Zeranol co-treated with INS1 protein co-treated with 1-Methyl-3-isobutylxanthine co-treated with Dexamethasone] results in decreased expression of TRPC6 protein (PMID 33689779)
- [Zeranol co-treated with INS1 protein co-treated with 1-Methyl-3-isobutylxanthine co-treated with Dexamethasone] results in decreased expression of TRPV1 protein (PMID 33689779)
- [Zinc co-treated with Nickel co-treated with Cobalt co-treated with 1-Methyl-3-isobutylxanthine co-treated with Dexamethasone co-treated with INS1 protein] results in decreased expression of MMP13 mRNA (PMID 23503329)
- [Zinc co-treated with Nickel co-treated with Cobalt co-treated with 1-Methyl-3-isobutylxanthine co-treated with Dexamethasone co-treated with INS1 protein] results in decreased expression of MMP1A mRNA (PMID 23503329)
- [Zinc co-treated with Nickel co-treated with Cobalt co-treated with 1-Methyl-3-isobutylxanthine co-treated with Dexamethasone co-treated with INS1 protein] results in decreased expression of MMP9 mRNA (PMID 23503329)
- [Zinc co-treated with Nickel co-treated with Cobalt co-treated with 1-Methyl-3-isobutylxanthine co-treated with Dexamethasone co-treated with INS1 protein] results in decreased expression of VCAM1 mRNA (PMID 23503329)
- [Zinc co-treated with Nickel co-treated with Cobalt co-treated with 1-Methyl-3-isobutylxanthine co-treated with Dexamethasone co-treated with INS1 protein] results in increased expression of MMP3 mRNA (PMID 23503329)
- [Zinc co-treated with Nickel co-treated with Cobalt co-treated with 1-Methyl-3-isobutylxanthine co-treated with Dexamethasone co-treated with INS1 protein] results in increased expression of PF4 mRNA (PMID 23503329)
- Dexamethasone inhibits the reaction [Paraquat affects the localization of IRF3 protein] (PMID 34455893)
- Dexamethasone inhibits the reaction [Paraquat results in increased expression of and results in increased phosphorylation of IRF3 protein] (PMID 34455893)
- Dexamethasone inhibits the reaction [Paraquat results in increased expression of IRF3 mRNA] (PMID 34455893)
- bis(alpha-furancarboxylato)oxovanadium(IV) inhibits the reaction [Dexamethasone results in decreased expression of IRS1 mRNA] (PMID 18812026)
- Dexamethasone results in decreased expression of and results in increased phosphorylation of IRS1 protein (PMID 22733784)
- PIK3R1 mutant form inhibits the reaction [Dexamethasone results in decreased expression of and results in increased phosphorylation of IRS1 protein] (PMID 22733784)
- Dexamethasone inhibits the reaction [Tetradecanoylphorbol Acetate results in increased expression of ITGAM protein] (PMID 29458014)
- Dexamethasone inhibits the reaction [[cadmium sulfate results in increased abundance of Cadmium] which results in increased expression of JUN mRNA] (PMID 36090678)
- KDM1A protein affects the reaction [Valproic Acid inhibits the reaction [Dexamethasone results in decreased expression of RGS16 mRNA]] (PMID 27645313)
- Dexamethasone inhibits the reaction [lipopolysaccharide, Escherichia coli O111 B4 results in increased expression of KEAP1 protein] (PMID 38729284)
- beta-Naphthoflavone inhibits the reaction [[PRL protein co-treated with Dexamethasone] results in increased expression of LALBA mRNA] (PMID 29521512)
- [PRL protein co-treated with Dexamethasone] results in increased expression of LALBA mRNA (PMID 29521512)
- Dexamethasone inhibits the reaction [Nickel results in increased expression of LDHA mRNA] (PMID 27452194)
- PIK3R1 protein affects the reaction [Dexamethasone results in increased phosphorylation of LIPE protein] (PMID 28292967)
- [Dexamethasone co-treated with butylparaben] results in increased expression of LPIN1 mRNA (PMID 22956630)
- Dexamethasone inhibits the reaction [Tetrachlorodibenzodioxin results in decreased activity of LPL protein] (PMID 9414485)
- Dexamethasone inhibits the reaction [Lipopolysaccharides results in increased expression of LRRC17 mRNA] (PMID 22185406)
- Dexamethasone promotes the reaction [Lipopolysaccharides results in decreased expression of LRRN1 mRNA] (PMID 22185406)
- Dexamethasone inhibits the reaction [TNF protein results in increased expression of MADCAM1 mRNA] (PMID 11472325)
- Dexamethasone inhibits the reaction [TNF protein results in increased expression of MADCAM1 protein] (PMID 11472325)
- Dexamethasone inhibits the reaction [lipopolysaccharide, Escherichia coli O111 B4 results in decreased expression of MAP1LC3B mRNA] (PMID 38729284)
- Dexamethasone inhibits the reaction [lipopolysaccharide, Escherichia coli O111 B4 results in decreased lipidation of MAP1LC3B protein] (PMID 38729284)
- Dexamethasone inhibits the reaction [[cadmium sulfate results in increased abundance of Cadmium] which results in increased phosphorylation of MAP2K4 protein] (PMID 36090678)
- Dexamethasone inhibits the reaction [lipopolysaccharide, E coli O55-B5 results in increased phosphorylation of MAPK1 protein] (PMID 30849337)
- Dexamethasone inhibits the reaction [Lipopolysaccharides results in increased phosphorylation of MAPK1 protein] (PMID 27568862, 35616142)
- Dexamethasone inhibits the reaction [Zymosan results in increased phosphorylation of MAPK1 protein] (PMID 10874129)
- Dexamethasone promotes the reaction [1,25-dihydroxyvitamin D results in decreased activity of MAPK1 protein] (PMID 11751517)
- Dexamethasone inhibits the reaction [Lipopolysaccharides results in increased phosphorylation of and results in increased activity of MAPK14 protein] (PMID 16880258)
- Dexamethasone inhibits the reaction [Ovalbumin results in increased phosphorylation of MAPK14 protein] (PMID 24188200)
- Dexamethasone inhibits the reaction [Ozone promotes the reaction [Ovalbumin results in increased phosphorylation of MAPK14 protein]] (PMID 25287866)
- [SB 203580 results in decreased activity of MAPK14 protein] inhibits the reaction [[octanoic acid co-treated with Dexamethasone] results in increased expression of PPARG protein alternative form] (PMID 14984747)
- Berberine inhibits the reaction [Dexamethasone results in decreased expression of MAPK3 mRNA] (PMID 20462044)
- Dexamethasone inhibits the reaction [[cadmium sulfate results in increased abundance of Cadmium] which results in increased phosphorylation of MAPK3 protein] (PMID 36090678)
- Dexamethasone inhibits the reaction [lipopolysaccharide, E coli O55-B5 results in increased phosphorylation of MAPK3 protein] (PMID 30849337)
- Dexamethasone inhibits the reaction [Lipopolysaccharides results in increased phosphorylation of MAPK3 protein] (PMID 27568862, 35616142)
- Dexamethasone inhibits the reaction [Zymosan results in increased phosphorylation of MAPK3 protein] (PMID 10874129)
- Dexamethasone promotes the reaction [1,25-dihydroxyvitamin D results in decreased activity of MAPK3 protein] (PMID 11751517)
- Dexamethasone inhibits the reaction [Lipopolysaccharides results in increased phosphorylation of and results in increased activity of MAPK8 protein] (PMID 16880258)
- Dexamethasone inhibits the reaction [Lipopolysaccharides results in increased phosphorylation of MAPK8 protein] (PMID 27568862, 35616142)
- Dexamethasone inhibits the reaction [[Ovalbumin co-treated with aluminum sulfate] results in increased expression of MAPK8 mRNA] (PMID 27660012)
- Dexamethasone inhibits the reaction [Zymosan results in increased phosphorylation of and results in increased activity of MAPK8 protein] (PMID 10874129)
- Dexamethasone inhibits the reaction [Lipopolysaccharides results in increased expression of MAPK9 protein] (PMID 37177863)
- Dexamethasone inhibits the reaction [Lipopolysaccharides results in increased phosphorylation of MAPK9 protein] (PMID 27568862, 35616142)
- Berberine inhibits the reaction [Dexamethasone results in increased expression of MCM2 mRNA] (PMID 20462044)
- MED1 affects the susceptibility to Dexamethasone (PMID 19630272)
- apicidin inhibits the reaction [Dexamethasone results in decreased expression of MEX3A mRNA] (PMID 27645313)
- Valproic Acid inhibits the reaction [Dexamethasone results in decreased expression of MEX3A mRNA] (PMID 27645313)
- Mifepristone inhibits the reaction [Dexamethasone results in increased expression of MGMT mRNA] (PMID 20308330)
- Ruthenium Red inhibits the reaction [tianhuang inhibits the reaction [Dexamethasone results in decreased expression of MICU1 protein]] (PMID 37337224)
- Ruthenium Red promotes the reaction [Dexamethasone results in decreased expression of MICU1 protein] (PMID 37337224)
- tianhuang inhibits the reaction [Dexamethasone results in decreased expression of MICU1 protein] (PMID 37337224)
- NR3C1 protein promotes the reaction [Dexamethasone results in decreased expression of MMP13 mRNA] (PMID 19997594)
- Dexamethasone inhibits the reaction [[cadmium sulfate results in increased abundance of Cadmium] which results in increased expression of MMP2 mRNA] (PMID 36090678)
- Dexamethasone inhibits the reaction [Lipopolysaccharides results in increased expression of MMP2 mRNA] (PMID 33157413)
- Dexamethasone inhibits the reaction [Lipopolysaccharides results in increased expression of MMP2 protein] (PMID 37177863)
- Dexamethasone inhibits the reaction [[Ovalbumin co-treated with Particulate Matter] results in increased expression of MMP2 mRNA] (PMID 35335934)
- [Dexamethasone co-treated with Curcumin] inhibits the reaction [[Ovalbumin co-treated with lipopolysaccharide, Escherichia coli O111 B4] results in increased expression of and results in increased activity of MMP9 protein] (PMID 34998855)
- Dexamethasone inhibits the reaction [Bleomycin results in increased expression of MMP9 mRNA] (PMID 28694203)
- Dexamethasone inhibits the reaction [Bleomycin results in increased expression of MMP9 protein] (PMID 28300665, 28694203)
- Dexamethasone inhibits the reaction [Croton Oil results in increased expression of MMP9 protein] (PMID 14515793)
- Dexamethasone inhibits the reaction [[Ovalbumin co-treated with Particulate Matter] results in increased expression of MMP9 mRNA] (PMID 35335934)
- Dexamethasone inhibits the reaction [Tetradecanoylphorbol Acetate results in increased expression of and results in increased activity of MMP9 protein] (PMID 14515793)
- [Dexamethasone co-treated with Curcumin] inhibits the reaction [[Ovalbumin co-treated with lipopolysaccharide, Escherichia coli O111 B4] results in increased activity of MPO protein] (PMID 34998855)
- Dexamethasone inhibits the reaction [Dextran Sulfate results in increased activity of MPO protein] (PMID 25448682)
- Dexamethasone inhibits the reaction [Indomethacin results in increased activity of MPO protein] (PMID 15138204)
- Dexamethasone inhibits the reaction [lipopolysaccharide, E coli O55-B5 results in increased activity of MPO protein] (PMID 30849337)
- Dexamethasone inhibits the reaction [lipopolysaccharide, Escherichia coli O111 B4 results in increased activity of MPO protein] (PMID 30924981)
- Dexamethasone inhibits the reaction [lipopolysaccharide, Escherichia coli O111 B4 results in increased expression of MPO protein] (PMID 38729284)
- Dexamethasone inhibits the reaction [Lipopolysaccharides results in increased activity of MPO protein] (PMID 21511011, 26271896, 26363199)
- Dexamethasone inhibits the reaction [[Ovalbumin co-treated with lipopolysaccharide, Escherichia coli O111 B4] results in increased activity of MPO protein] (PMID 34998855)
- Dexamethasone inhibits the reaction [[Vehicle Emissions results in increased abundance of Particulate Matter] which results in increased activity of MPO protein] (PMID 39067743)
- (+)-JQ1 compound inhibits the reaction [Dexamethasone results in increased expression of MSTN mRNA] (PMID 23752591)
- (+)-JQ1 compound inhibits the reaction [Dexamethasone results in increased expression of MSTN protein] (PMID 23752591)
- SMYD3 mutant form inhibits the reaction [Dexamethasone results in increased expression of MSTN mRNA] (PMID 23752591)
- [Ascorbic Acid co-treated with beta-glycerophosphoric acid co-treated with Dexamethasone] results in increased expression of MSX2 mRNA (PMID 28189605)
- cadmium sulfate inhibits the reaction [[Ascorbic Acid co-treated with beta-glycerophosphoric acid co-treated with Dexamethasone] results in increased expression of MSX2 mRNA] (PMID 28189605)
- Dexamethasone inhibits the reaction [lipopolysaccharide, Escherichia coli O111 B4 results in increased phosphorylation of MTOR protein] (PMID 38729284)
- Dexamethasone inhibits the reaction [Lipopolysaccharides results in increased expression of MYD88 protein] (PMID 32687258)
- Dexamethasone inhibits the reaction [Ovalbumin results in increased expression of MYD88 protein] (PMID 36350155)
- [Dexamethasone co-treated with Doxorubicin] results in increased expression of MYH7 mRNA (PMID 19596060)
- Dexamethasone inhibits the reaction [Verapamil results in decreased expression of MYH7 mRNA] (PMID 19596060)
- Mifepristone inhibits the reaction [[Dexamethasone co-treated with Doxorubicin] results in increased expression of MYH7 mRNA] (PMID 19596060)
- Mifepristone inhibits the reaction [Dexamethasone inhibits the reaction [Verapamil results in decreased expression of MYH7 mRNA]] (PMID 19596060)
- [Dexamethasone co-treated with Doxorubicin] results in increased expression of MYL2 mRNA (PMID 19596060)
- Dexamethasone inhibits the reaction [[Verapamil co-treated with Doxorubicin] results in decreased expression of MYL2 mRNA] (PMID 19596060)
- Mifepristone inhibits the reaction [[Dexamethasone co-treated with Doxorubicin] results in increased expression of MYL2 mRNA] (PMID 19596060)
- Mifepristone inhibits the reaction [Dexamethasone inhibits the reaction [[Verapamil co-treated with Doxorubicin] results in decreased expression of MYL2 mRNA]] (PMID 19596060)
- AGN 193109 inhibits the reaction [Dexamethasone results in decreased expression of MYOD1 protein] (PMID 34464682)
- Dexamethasone inhibits the reaction [Lipopolysaccharides results in decreased expression of NCAPG mRNA] (PMID 22185406)
- Dexamethasone inhibits the reaction [Ovalbumin results in increased expression of NCOA2 mRNA] (PMID 37004399)
- [Dexamethasone results in increased phosphorylation of SGK1 protein] promotes the reaction [SGK1 protein binds to and results in increased phosphorylation of NDRG1 protein] (PMID 21655274)
- [Dexamethasone co-treated with Arsenic] results in increased activity of NFE2L2 protein (PMID 30114225)
- [Dexamethasone co-treated with arsenite] results in increased activity of NFE2L2 protein (PMID 30203046)
- [Dexamethasone co-treated with Lipopolysaccharides] results in increased phosphorylation of NFE2L2 protein (PMID 38511873)
- Dexamethasone inhibits the reaction [lipopolysaccharide, Escherichia coli O111 B4 results in decreased expression of NFE2L2 protein] (PMID 38729284)
- Dexamethasone inhibits the reaction [Lipopolysaccharides results in decreased expression of NFE2L2 protein] (PMID 26363199)
- Dexamethasone promotes the reaction [lipopolysaccharide, E coli O55-B5 results in increased expression of NFE2L2 protein] (PMID 30849337)
- Dexamethasone inhibits the reaction [lipopolysaccharide, E coli O55-B5 results in decreased expression of NFKBIA protein] (PMID 30849337)
- Dexamethasone inhibits the reaction [lipopolysaccharide, Escherichia coli O111 B4 results in increased phosphorylation of NFKBIA protein] (PMID 30924981)
- Dexamethasone inhibits the reaction [Lipopolysaccharides results in increased degradation of NFKBIA protein] (PMID 27568862)
- Dexamethasone inhibits the reaction [Lipopolysaccharides results in increased phosphorylation of NFKBIA protein] (PMID 30145653, 32687258, 33140555)
- Dexamethasone inhibits the reaction [Ovalbumin results in increased phosphorylation of NFKBIA protein] (PMID 36350155)
- Dexamethasone inhibits the reaction [TNF protein results in increased expression of NFKBIA mRNA] (PMID 10496964)
- [Dexamethasone co-treated with Curcumin] inhibits the reaction [[Ovalbumin co-treated with lipopolysaccharide, Escherichia coli O111 B4] results in increased expression of NLRP3 mRNA] (PMID 34998855)
- [Dexamethasone co-treated with Curcumin] inhibits the reaction [[Ovalbumin co-treated with lipopolysaccharide, Escherichia coli O111 B4] results in increased expression of NLRP3 protein] (PMID 34998855)
- Dexamethasone inhibits the reaction [Lipopolysaccharides results in increased expression of NLRP3 protein] (PMID 30102002, 31860763, 32687258)
- Dexamethasone inhibits the reaction [[Ovalbumin co-treated with lipopolysaccharide, Escherichia coli O111 B4] results in increased expression of NLRP3 mRNA] (PMID 34998855)
- [Dexamethasone co-treated with Indomethacin] results in decreased expression of NOS1 protein (PMID 18030227)
- [Dexamethasone co-treated with Indomethacin] results in decreased expression of NOS2 protein (PMID 18030227)
- Dexamethasone inhibits the reaction [Dextran Sulfate results in increased expression of NOS2 mRNA] (PMID 25448682)
- Dexamethasone inhibits the reaction [Glycosides metabolite results in increased expression of NOS2 protein] (PMID 23756126)
- Dexamethasone inhibits the reaction [lipopolysaccharide, Escherichia coli O111 B4 results in increased expression of NOS2 protein] (PMID 25080890)
- Dexamethasone inhibits the reaction [Lipopolysaccharides results in increased activity of NOS2 protein] (PMID 7540993)
- Dexamethasone inhibits the reaction [Lipopolysaccharides results in increased expression of NOS2 mRNA] (PMID 22185406, 27568862, 28906110)
- Dexamethasone inhibits the reaction [Lipopolysaccharides results in increased expression of NOS2 protein] (PMID 16880258)
- Dexamethasone inhibits the reaction [Zymosan results in increased activity of NOS2 protein] (PMID 12604694)
- Dexamethasone inhibits the reaction [Zymosan results in increased expression of NOS2 protein] (PMID 11454666, 12628480)
- Lipopolysaccharides inhibits the reaction [Dexamethasone results in increased expression of NOS2] (PMID 21356098)
- [Dexamethasone co-treated with Indomethacin] results in decreased expression of NOS3 protein (PMID 18030227)
- diisononyl phthalate promotes the reaction [Dexamethasone results in decreased expression of NOS3 protein] (PMID 30940551)
- Enalapril inhibits the reaction [Dexamethasone results in decreased expression of NOS3 protein] (PMID 30940551)
- Enalapril inhibits the reaction [diisononyl phthalate promotes the reaction [Dexamethasone results in decreased expression of NOS3 protein]] (PMID 30940551)
- NOS3 gene mutant form results in increased susceptibility to Dexamethasone (PMID 18030227)
- Dexamethasone inhibits the reaction [Lipopolysaccharides results in increased expression of NOX4 mRNA] (PMID 27568862)
- [Dexamethasone co-treated with Doxorubicin] results in increased expression of NPPA mRNA (PMID 19596060)
- Mifepristone inhibits the reaction [[Dexamethasone co-treated with Doxorubicin] results in increased expression of NPPA mRNA] (PMID 19596060)
- Dexamethasone inhibits the reaction [lipopolysaccharide, Escherichia coli O111 B4 results in decreased expression of NQO1 protein] (PMID 38729284)
- [Dexamethasone co-treated with Ibuprofen] results in decreased expression of NR0B2 mRNA (PMID 29222744)
- [Dexamethasone co-treated with Ibuprofen] results in decreased expression of NR0B2 protein (PMID 29222744)
- NR1H2 affects the susceptibility to Dexamethasone (PMID 21123945)
- [Dexamethasone co-treated with Ibuprofen] results in decreased expression of NR1H4 mRNA (PMID 29222744)
- [Dexamethasone co-treated with Ibuprofen] results in decreased expression of NR1H4 protein (PMID 29222744)
- Dexamethasone binds to and results in increased activity of NR1I2 protein (PMID 15630458, 15919853)
- [Dexamethasone co-treated with arsenite] results in decreased activity of NR1I3 protein (PMID 30203046)
- 15-deoxy-delta(12,14)-prostaglandin J2 inhibits the reaction [Dexamethasone binds to NR3C1 protein] (PMID 15187150)
- bisphenol A diglycidyl ether promotes the reaction [Dexamethasone binds to NR3C1 protein] (PMID 15187150)
- Cycloheximide inhibits the reaction [Dexamethasone affects the localization of NR3C1 protein] (PMID 21569845)
- Cycloheximide inhibits the reaction [Dexamethasone binds to NR3C1 protein] (PMID 21569845)
- Cycloheximide inhibits the reaction [Dexamethasone results in increased degradation of NR3C1 protein] (PMID 21569845)
- Dactinomycin inhibits the reaction [Dexamethasone affects the localization of NR3C1 protein] (PMID 21569845)
- Dactinomycin inhibits the reaction [Dexamethasone binds to NR3C1 protein] (PMID 21569845)
- Dactinomycin inhibits the reaction [Dexamethasone results in increased degradation of NR3C1 protein] (PMID 21569845)
- Dexamethasone binds to and results in increased activity of NR3C1 protein (PMID 17509631)
- Dexamethasone promotes the reaction [NR3C1 protein binds to PIK3R1 enhancer] (PMID 33567340)
- Dichlororibofuranosylbenzimidazole inhibits the reaction [Dexamethasone affects the localization of NR3C1 protein] (PMID 21569845)
- Estrogens inhibits the reaction [Dexamethasone affects the localization of NR3C1 protein] (PMID 15909120)
- Fluoxetine promotes the reaction [Dexamethasone results in increased activity of NR3C1 protein] (PMID 12871829)
- NR3C1 gene mutant form inhibits the reaction [Dexamethasone results in increased expression of PDK4 mRNA] (PMID 23493372)
- NR3C1 protein affects the reaction [Dexamethasone results in increased expression of TAT mRNA] (PMID 35589016)
- NR3C1 protein affects the reaction [Dexamethasone results in increased expression of TAT protein] (PMID 35589016)
- NR3C1 protein affects the susceptibility to Dexamethasone (PMID 10509797)
- NR3C1 protein results in increased susceptibility to Dexamethasone (PMID 19997594)
- Puromycin inhibits the reaction [Dexamethasone affects the localization of NR3C1 protein] (PMID 21569845)
- Tacrolimus promotes the reaction [Dexamethasone binds to NR3C1 protein] (PMID 15697228)
- Verapamil promotes the reaction [Dexamethasone results in increased activity of NR3C1 protein] (PMID 12871829)
- Dexamethasone inhibits the reaction [Pentylenetetrazole results in increased expression of NR4A1 mRNA] (PMID 8164692)
- Dexamethasone inhibits the reaction [lipopolysaccharide, Escherichia coli O111 B4 results in decreased expression of OCLN protein] (PMID 38729284)
- Dexamethasone inhibits the reaction [Trinitrobenzenesulfonic Acid results in decreased expression of OCLN mRNA] (PMID 25307695)
- Dexamethasone inhibits the reaction [OVAL protein results in decreased expression of PTEN mRNA] (PMID 25739523)
- Dexamethasone inhibits the reaction [OVAL protein results in decreased expression of PTEN protein] (PMID 25739523)
- [Dexamethasone co-treated with TNFSF11 protein] results in increased expression of P4HB protein (PMID 39393751)
- toxoflavin analog inhibits the reaction [[Dexamethasone co-treated with TNFSF11 protein] results in increased expression of P4HB protein] (PMID 39393751)
- [Ascorbic Acid co-treated with Dexamethasone co-treated with beta-glycerophosphoric acid] results in increased expression of PARP1 mRNA (PMID 26492236)
- Mifepristone inhibits the reaction [Dexamethasone results in increased cleavage of PARP1 protein] (PMID 16644695)
- N-(oxo-5,6-dihydrophenanthridin-2-yl)-N,N-dimethylacetamide hydrochloride inhibits the reaction [[Ascorbic Acid co-treated with Dexamethasone co-treated with beta-glycerophosphoric acid] results in increased expression of PARP1 mRNA] (PMID 26492236)
- Cycloheximide inhibits the reaction [Dexamethasone results in decreased expression of PCK1 mRNA] (PMID 9518257)
- Dexamethasone inhibits the reaction [Clofibrate results in increased expression of PCK1 mRNA] (PMID 9518257)
- Dexamethasone inhibits the reaction [Isoproterenol results in increased expression of PCK1 mRNA] (PMID 9518257)
- Dexamethasone inhibits the reaction [Oleic Acid results in increased expression of PCK1 mRNA] (PMID 9518257)
- Dexamethasone inhibits the reaction [Rosiglitazone results in increased expression of PCK1 mRNA] (PMID 9518257)
- Mifepristone inhibits the reaction [Dexamethasone inhibits the reaction [Clofibrate results in increased expression of PCK1 mRNA]] (PMID 9518257)
- Mifepristone inhibits the reaction [Dexamethasone inhibits the reaction [Rosiglitazone results in increased expression of PCK1 mRNA]] (PMID 9518257)
- protosappanin B inhibits the reaction [Dexamethasone results in decreased expression of PCNA protein] (PMID 39986363)
- Wortmannin inhibits the reaction [Dexamethasone results in increased phosphorylation of PDK1 protein] (PMID 21655274)
- Dexamethasone inhibits the reaction [Tetradecanoylphorbol Acetate results in increased expression of PECAM1 protein] (PMID 29458014)
- [Cyclic AMP co-treated with Dexamethasone] results in increased expression of PEPCK protein (PMID 26847930)
- Dexamethasone inhibits the reaction [Lipopolysaccharides results in decreased expression of PHKA2 mRNA] (PMID 22185406)
